Wnt signaling pathway
Organism: Bos taurus. WikiPathways WP980.
This pathway was inferred from Homo sapiens pathway WP363 with a 98.0% conversion rate.
Classified as: Wnt signaling pathway; Wnt signaling, canonical pathway

WNT signal, through the canonical pathway, controls cell fate determination and through the non-canonical pathway controls cell movement and tissue polarity. The name "wnt" is a fusion of two terms, wg derived from the Drosophila gene wingless (wg) and int derived from the proto-oncogene integration-1, which is the mammalian homolog of wg. ß-catenin is the key regulated effector of Wnt, involved in canonical signaling . Free ß-catenin is bound by a multiprotein "destruction complex". The ß-catenin destruction complex is comprised of ß-catenin, scaffold proteins (APC, AXIN) and serine/threonine kinases that phosphorylate ß-catenin casein kinase 1 (CSNK1A1, CSNK1D, CSNK1E, CSNK1G1) and GSK3B. The sequential phosphorylation of ß-catenin by casein kinase 1 and GSK3 is recognised by an SCF-class E3-ubiquitin ligase, which targets it for polyubiquitination and proteosomal destruction. Canonical WNT signals are transduced through a two-part receptor, a seven-transmembrane Frizzled (FZD) and low density lipoprotein receptor-related protein 5/6 (LRP5/LRP6) to a ß-catenin (CTNNB1) signaling cascade. On recruitment of deshevelled (DVL1) to FZD and AXIN to LRP6, ß-catenin destruction complex disassembles leading to its stabilization and nuclear accumulation. Nuclear ß-catenin binds to T-cell factor/lymphoid enhancer factor (TCF/LEF) family of transcription factors and Legless family docking protein, BCL9. These activate the transcription of Wnt target genes CCND1, MYC. Non-canonical WNT signaling diverges downstream after being transduced through FZD family receptors and co-receptors, ROR2 and RYK. This pathway does not involve ß-catenin-mediated gene expression. Small G proteins such as RAC1, RHOA and downstream effectors of RAC including JNK are DVL-dependant effector molecules of the non-canonical pathway. These have been implicated in cytoskeletal rearrangement, dendrite growth and control of cell polarity and orientation. Nemo-like kinase (NLK) and nuclear factor of activated T cells (NFAT) are Ca2+-dependant effectors of the non-canonical pathway. NLK inhibits canonical pathway by phosphorylation of TCF/LEF family transcription factors. NFAT transcription factor is implicated in convergent extension during early embryogenesis and carcinogenic metastasis.
  
Please access this pathway at NetSlim database.

If you use this pathway, please cite the following paper:
Kandasamy, K., Mohan, S. S., Raju, R., Keerthikumar, S., Kumar, G. S. S., Venugopal, A. K., Telikicherla, D., Navarro, J. D., Mathivanan, S., Pecquet, C., Gollapudi, S. K., Tattikota, S. G., Mohan, S., Padhukasahasram, H., Subbannayya, Y., Goel, R., Jacob, H. K. C., Zhong, J., Sekhar, R., Nanjappa, V., Balakrishnan, L., Subbaiah, R., Ramachandra, Y. L., Rahiman, B. A., Prasad, T. S. K., Lin, J., Houtman, J. C. D., Desiderio, S., Renauld, J., Constantinescu, S. N., Ohara, O., Hirano, T., Kubo, M., Singh, S., Khatri, P., Draghici, S., Bader, G. D., Sander, C., Leonard, W. J. and Pandey, A. (2010). NetPath: A public resource of curated signal transduction pathways.  Genome Biology . 11:R3.

Interactions:
- DVL1 {P} -> GCKR
- DVL1 {P} -> FRAT1 (FRAT1 interacts with DVL1 and stabilizes beta-catenin in COS-7 cells.)
- GCKR -> AKT1
- GCKR -> GSK3B (with AKT1)
- GSK3B -> LRP6 (Wnt stimulates the phosphorylation of LRP6 by GSK3A/B at Ser 1490, Ser 1590, Ser 1607, Thr 1530 and Thr 1572)
- GSK3B -> TSC1
- TSC1 -> TSC2 (On WNT stimulation, phosphorylation of TSC1 by GSK3 affects TSC1-TSC2 interaction in HEK 293T cells and in vitro.)
- TSC2 -| MTOR (Wnt inhibits GSK3-mediated phosphorylation of TSC2, a tumor suppressor which negatively regulates mTOR,thereby activating mTOR-mediated translational regulation in tumorigenesis.)
- FRAT1 -> AXIN1
- AXIN1 -> LRP6 (On WNT1 stimulation LRP6 interacts with AXIN1 in Human HEK293 cells.)
- AXIN1 -> DVL2
- DVL2 -> ARRB2
- DVL2 -> TSC1 (On WNT stimulation, DVL2 interacts with TSC1 in HEK293T cells.)
- LRP6 -> DVL1 {P} (dashed line; The dynamic polymerization of Dvl correlates with its ability to activate Wnt/β-catenin signaling. Dvl is recruited by Fz via its PDZ domain and oligomerizes via its DIX domain at the plasma membrane)
- ROR2 -> PI4K2A (dashed line)
- DVL1 -> PI4K2A
- DVL1 -> RAC1 (On WNT1 stimulation, DVL1 interacts with RAC in HEK293T cells)
- (CSNK1E, CSNK1A1, CSNK1D, CSNK1G1) -> LRP6
- (CSNK1E, CSNK1A1, CSNK1D, CSNK1G1) -> (AXIN1, APC, GSK3A {P}, GSK3B)
- (AXIN1, APC, GSK3A {P}, GSK3B) -> CTNNB1 (Interaction between GSK3B and CTNNB1_APC.; GSK-3 beta forms a complex with AXIN and beta-catenin and can block signaling induced by WNT)
- CTNNB1 -> CTNNB1 (dashed line; On stimulation with WNT3A, CTNNB1 translocates from cytosol to nucleus in Mouse C3H10T1/2, Human HEK293,Human mesenchymal stem cells, Human preosteoblasts and Human primary myeloma cells, rat oval cell line WB-F344, rat heart cell line H9C2,Human osteoblasts and Mouse NIH3T3 cells.)
- PIP5K1B -> PIP2 (dashed line; Dvl can stimulate the formation of PIP2 by sequential actions of PI4K2A and PIP5K1B. Both PDZ and DEP domains could interact with PI4K2A, whereas the DIX domain binds to and activates PIP5K1B. The three proteins form a ternary complex upon WNT3A stimulation. The resultant PIP2 is required for WNT3A-induced clustering and phosphorylation of LRP6 in HEK 293T cells.)
- PIP2 -> Ca (dashed line)
- MAPK1 -> DVL3 (Wnt1 induces the phosphorylation of DVL3 by PAR-1 beta in CHO cells)
- DVL3 -> (AXIN1, APC, GSK3A {P}, GSK3B) (On WNT3A stimulation, DVL3 interacts with AXIN1 in NIH-3T3 cells.)
- RHOA -> MAPK8 {P} (dashed line)
- release -> MAP3K7 (dashed line)
- MAP3K7 -> MAP3K7
- MAP3K7 -> MAP3K7 {P} (dashed line; On WNT1 stimulation, MAP3K7 translocates from cytoplasm to nucleus in CV-1 cells.)
- MAP3K7 {P} -> NLK
- NLK -> NLK
- NLK -| CTNNB1
- PRKCA -> DVL2 (On WNT stimualtion, PKC alpha phosphorylates DVL-2 in HEK293 cells.; On WNT stimualtion, PKC beta phosphorylates DVL-2 in HEK293 cells.; On WNT stimualtion, PKC gamma phosphorylates DVL-2 in HEK293 cells.)
- LEF1 drives transcription or translation of TEK RNA (this step -> CCND1 RNA (transcription/translation); this step -> MYC RNA (transcription/translation); this step -> AXIN2 RNA (transcription/translation))

Also drawn, without a connecting line: LRP5; PPARG

Genes and proteins (51): DVL3, AKT1, FRAT1, LRP6, MAPK1, GJA1, CSNK1E, AXIN1, ARRB2, TCF3, CSNK1A1, GCKR, DVL1, RHOA, CSNK1D, CSNK1G1, LEF1, CTBP1, MYC, CTNNB1, CCND1, TEK, AXIN2, PI4K2A, APC, BCL9, CDK6, PRKCA, RYK, GSK3A, TSC1, MAP3K7, LRP5, RAC1, PIP5K1B, PPARG, PRKCB, DVL2, TCF7L2, PRKCG, NFATC2, MTOR, ROR1, SOX1, TCF4, GSK3B, ROR2, MAPK9, MAPK8, TSC2, NLK

Diagram labels: Wnt Signaling Pathway; LEGEND; Protein; mRNA; Enzyme complex; Protein-protein interaction; Leads to through unknown mechanism; Positive regulation of gene expression; Negative regulation of gene expression; Auto catalysis; Acetylation; Deacetylation; Destruction complex; Phosphorylation; Dephosphorylation; Sumoylation; Desumoylation; Ubiquitination; Deubiquitination; Methylation; Demethylation; Palmitoylation; Proteolytic cleavage; Inhibition; Transport; Induced catalysis; Translocation; Plasma membrane; Cytoplasm; Extracellular; Endosome; Endoplasmic reticulum; Golgi apparatus; Mitochondrion; Nucleus
References:
- Kandasamy K et al. (2010) NetPath: a public resource of curated signal transduction pathways. Genome Biol. PMID 20067622